# apomorphine
Type: chemical
Organism: Homo sapiens
Identifier: CHEBI:48538

Targets:
- apomorphine (chemical) up-regulates the activity of DRD2 by chemical activation. PMID 1975644
- apomorphine (chemical) up-regulates the activity of DRD3 by chemical activation. PMID 1975644